Sertindole
KEGG compound C07567

Properties
Formula: C24H26ClFN4O
Exact mass: 440.1779
Mol weight: 440.94

Comment
Same as: D00561

Cross-references
CAS: 106516-24-9
PubChem: 9770
NIKKAJI: J380.356B
